MNXR99539: Fe3dhbzs3 Fe III reduction and offloading

Reaction: FADH2 + 2 2-3-dihydroxybenzoylserine trimer-Fe-III = FAD + 2 Fe(2+) + 2 2-3-dihydroxybenzoylserine trimer
Not balanced or not checked.
Compounds:
- FADH2 (MNXM1105762; chebi:58307), C27H33N9O15P2, charge -2, SMILES CC1=CC2=C(C=C1C)N(C[C@H](O)[C@H](O)[C@H](O)COP(=O)([O-])OP(=O)([O-])OC[C@H]1O[C@@H](N3C=NC4=C3N=CN=C4N)[C@H](O)[C@@H]1O)C1=C(N2)C(=O)NC(=O)N1
- 2-3-dihydroxybenzoylserine trimer-Fe-III (MNXM146250; biggM:fe3dhbzs3)
- FAD (MNXM1364149; chebi:57692), C27H33N9O15P2, charge 0, SMILES CC1=CC2=C(C=C1C)N(C[C@H](O)[C@H](O)[C@H](O)COP(=O)(O)OP(=O)(O)OC[C@H]1O[C@@H](N3C=NC4=C3N=CN=C4N)[C@H](O)[C@@H]1O)C1=NC(=O)NC(=O)C1=N2
- Fe(2+) (MNXM1370983; chebi:29033), Fe, charge 2, SMILES [Fe+2]
- 2-3-dihydroxybenzoylserine trimer (MNXM145882; biggM:23dhbzs3)

The same reaction in each source database:
- BiGG FEDHBZS3R1 (Fe3dhbzs3 Fe III reduction and offloading): Flavin adenine dinucleotide oxidized + 2 Fe2+ mitochondria + 2 H+ + 2 2-3-dihydroxybenzoylserine trimer = Flavin adenine dinucleotide reduced + 2 2-3-dihydroxybenzoylserine trimer-Fe-III
